# References for The Human Immunodeficiency Virus Type I, HIV-1 (Retrovirdiac) Vpu Channel (Vpu-C) Family (TC 1.A.40)

Becker, C.F.W., M. Oblatt-Montal, G.G. Kochendoerfer, and M. Montal. (2004). Chemical synthesis and single channel properties of tetrameric and pentameric TASPs (template-assembled synthetic proteins) derived from the transmembrane domain of HIV virus protein u (Vpu). J. Biol. Chem. 279: 17483-17489.
Bolduan, S., J. Votteler, V. Lodermeyer, T. Greiner, H. Koppensteiner, M. Schindler, G. Thiel, and U. Schubert. (2011). Ion channel activity of HIV-1 Vpu is dispensable for counteraction of CD317. Virology 416: 75-85.
Fischer, W.B. and H.J. Hsu. (2011). Viral channel forming proteins - modeling the target. Biochim. Biophys. Acta. 1808: 561-571.
Fischer, W.B. and M.S. Sansom. (2002). Viral ion channels: structure and function. Biochim. Biophys. Acta 1561: 27-45.
Fischer, W.B., Y.T. Wang, C. Schindler, and C.P. Chen. (2012). Mechanism of function of viral channel proteins and implications for drug development. Int Rev Cell Mol Biol 294: 259-321.
González, M.E. (2015). Vpu Protein: The Viroporin Encoded by HIV-1. Viruses 7: 4352-4368.
Greiner, T., S. Bolduan, B. Hertel, C. Groß, K. Hamacher, U. Schubert, A. Moroni, and G. Thiel. (2016). Ion Channel Activity of Vpu Proteins Is Conserved throughout Evolution of HIV-1 and SIV. Viruses 8:.
Grin I., Hartmann MD., Sauer G., Hernandez Alvarez B., Schutz M., Wagner S., Madlung J., Macek B., Felipe-Lopez A., Hensel M., Lupas A. and Linke D. (2014). A trimeric lipoprotein assists in trimeric autotransporter biogenesis in enterobacteria. J Biol Chem. 289(11):7388-98.
Hsu, K., J. Seharaseyon, P. Dong, S. Bour, and E. Marbán. (2004). Mutual functional destruction of HIB-1 Vpu and host TASK-1 channel. Mol. Cell 14: 259-267.
Khan, N. and J.D. Geiger. (2021). Role of Viral Protein U (Vpu) in HIV-1 Infection and Pathogenesis. Viruses 13:.
Lemaitre, V., R. Ali, C.G. Kim, A. Watts, and W.B. Fischer. (2004). Interaction of amiloride and one of its derivatives with Vpu from HIV-1: a molecular dynamics simulation. FEBS Lett. 563: 75-81.
Li, L.H., H.J. Hsu, and W.B. Fischer. (2013). Qualitative computational bioanalytics: Assembly of viral channel-forming peptides around mono and divalent ions. Biochem. Biophys. Res. Commun. 442: 85-91.
Lin, M.H., C.P. Chen, and W.B. Fischer. (2016). Patch formation of a viral channel forming protein within a lipid membrane - Vpu of HIV-1. Mol Biosyst 12: 1118-1127.
Lu, J.X., S. Sharpe, R. Ghirlando, W.M. Yau, and R. Tycko. (2010). Oligomerization state and supramolecular structure of the HIV-1 Vpu protein transmembrane segment in phospholipid bilayers. Protein. Sci. 19: 1877-1896.
Majeed, S., O. Adetuyi, P.P. Borbat, M. Majharul Islam, O. Ishola, B. Zhao, and E.R. Georgieva. (2023). Insights into the oligomeric structure of the HIV-1 Vpu protein. J Struct Biol 215: 107943.
Marrero, J., G. Auling, O. Coto, and D.H. Nies. (2007). High-level resistance to cobalt and nickel but probably no transenvelope efflux: Metal resistance in the Cuban Serratia marcescens strain C-1. Microb Ecol 53: 123-133.
Mehnert, T., Y.H. Lam, P.J. Judge, A. Routh, D. Fischer, A. Watts, and W.B. Fischer. (2007). Towards a mechanism of function of the viral ion channel Vpu from HIV-1. J Biomol Struct Dyn 24: 589-596.
Padhi, S., N. Khan, S. Jameel, and U.D. Priyakumar. (2013). Molecular Dynamics Simulations Reveal the HIV-1 Vpu Transmembrane Protein to Form Stable Pentamers. PLoS One 8: e79779.
Padhi, S., R.R. Burri, S. Jameel, and U.D. Priyakumar. (2014). Atomistic detailed mechanism and weak cation-conducting activity of HIV-1 Vpu revealed by free energy calculations. PLoS One 9: e112983.
Römer, W., Y.H. Lam, D. Fischer, A. Watts, W.B. Fischer, P. Göring, R.B. Wehrspohn, U. Gösele, and C. Steinem. (2004). Channel activity of a viral transmembrane peptide in micro-BLMs: Vpu(1-32) from HIV-1. J. Am. Chem. Soc. 126: 16267-16274.
Scott, C. and S. Griffin. (2015). Viroporins: structure, function and potential as antiviral targets. J Gen Virol 96: 2000-2027.
Sharma, M., C. Li, D.D. Busath, H.X. Zhou, and T.A. Cross. (2011). Drug sensitivity, drug-resistant mutations, and structures of three conductance domains of viral porins. Biochim. Biophys. Acta. 1808: 538-546.
Stoneham, C.A., R. Singh, X. Jia, Y. Xiong, and J. Guatelli. (2017). Endocytic activity of HIV-1 Vpu: Phosphoserine-dependent interactions with clathrin adaptors. Traffic 18: 545-561.
Wang, Y., S.H. Park, Y. Tian, and S.J. Opella. (2013). Impact of histidine residues on the transmembrane helices of viroporins. Mol. Membr. Biol. 30: 360-369.